One subsystem of Corynebacterium tuberculostearicum strain DSM 44922 (BioModels MODEL2407310001), a genome-scale metabolic model of Corynebacterium tuberculostearicum: 3 reactions and 4 genes.
The model assigns no subsystems; reactions are grouped by the KEGG pathway of their KEGG reaction, so a group may be only a fragment of its pathway.

1. FMN reductase, EC 1.5.1.-, 1.5.1.36, 1.5.1.39, 1.5.1.41, 1.5.1.42
   FMN + NADH + H+ → Reduced FMN + NAD+  (cytosol)
   Genes: WP_005324961.1 or WP_179387242.1

2. FMN reductase, EC 1.5.1.-, 1.5.1.38, 1.5.1.39
   FMN + NADPH + H+ → Reduced FMN + NADP+  (cytosol)
   Genes: WP_179387242.1

3. Hexokinase (D-glucose:ATP), EC 2.7.1.1, 2.7.1.2
   ATP + D-Glucose → ADP + D-Glucose 6-phosphate + H+  (cytosol)
   Genes: WP_179386598.1 or WP_179386730.1

Subsystem: Butirosin and neomycin biosynthesis